Candidate Homo sapiens genes, from OCR of the figure and alias matching: PLCB1, PLCB2, PLCB3, PLCD1, PLCG2, PLCE1, PLCB4, PLCD3, ITPR3, ISYNA1, PLCG1, INPP5D, PTEN, PLCD4, PLCZ1

Caption: . Putative epistasis in the Phosphatidylinositol Signaling pathway (Adapted from KEGG KO:004070).
Paper: Genotype Correlation Analysis Reveals Pathway-Based Functional Disequilibrium and Potential Epistasis in the Human Interactome. William S. Bush, et al. Appl Evol Comput (2014). 2014 Apr;8602:890-901. PMC5382931, Figure 5
Pathway figure: Genotype Correlation Analysis Reveals Pathway-Based Functional Disequilibrium and Potential Epistasis in the Human Interactome
